SynGO synapse annotation of Ap2a1
Organism: Rattus norvegicus
Type: Gene Ontology causal activity model
Rationale: AP2A1 was detected in SV biochemical fractions, and enriched as compared to the P2 fraction. This protein was also detected in SV biochemical fractions in Takamori et al. 2006 (PMID: 17110340).. Experimental description: M&M: "Brain Synaptosomes and SV Purifications. Synaptosomes (P2') and SVs were purified from whole brain of 4- to 6-wk-old Sprague-Dawley rats following the same protocols used in ref. 2 and previously described in ref. 34 for SV, and in ref. 4 for P2'."

Annotated activities:
1. activity of Ap2a1 [PMID 33376223]
   occurs in: synaptic vesicle [PMID 33376223]

Gene products: Ap2a1